INPPL1
Class: enzyme
Family: Inositol polyphosphate phosphatases
Genes: human INPPL1; mouse Inppl1; rat Inppl1

Ligands:
1. AS1949490 (inhibitor, inhibition; pIC50 6.2; human; PMID 19694723)